Nfkbie: innate immunity interactions
Curated in InnateDB. Organism: Mus musculus.

Btrc physically interacts with Nfkbie (physical interaction). coimmunoprecipitation, kidney cell line, PMID 10497169
Rel physically interacts with Nfkbie (physical interaction). coimmunoprecipitation, B cell, B-lymphoma cell line, PMID 9135156
Rela physically interacts with Nfkbie (physical interaction). two hybrid, PMID 9405619